Verma2016 - Ca(2+) Signal Propagation Along Hepatocyte Cords (BioModels BIOMD0000000834) (part 2 of 2)

Organism: Homo sapiens; Rattus norvegicus
Publication: PMID 27076052
Annotated as: GO:0019722, GO:0051279

Verma2016 - Ca(2+) Signal Propagation Along Hepatocyte Cords
This model is described in the article:
Computational Modeling of Spatiotemporal Ca(2+) Signal Propagation Along Hepatocyte Cords.
Verma A, Makadia H, Hoek JB, Ogunnaike BA, Vadigepalli R.
IEEE Trans Biomed Eng 2016 Oct; 63(10): 2047-2055
Abstract:
The purpose of this study is to model the dynamics of lobular Ca(2+) wave propagation induced by an extracellular stimulus, and to analyze the effect of spatially systematic variations in cell-intrinsic signaling parameters on sinusoidal Ca(2+) response.We developed a computational model of lobular scale Ca(2+) signaling that accounts for receptor- mediated initiation of cell-intrinsic Ca(2+) signal in hepatocytes and its propagation to neighboring hepatocytes through gap junction-mediated molecular exchange.Analysis of the simulations showed that a pericentral-to-periportal spatial gradient in hormone sensitivity and/or rates of IP3 synthesis underlies the Ca(2+) wave propagation. We simulated specific cases corresponding to localized disruptions in the graded pattern of these parameters along a hepatic sinusoid. Simulations incorporating locally altered parameters exhibited Ca(2+) waves that do not propagate throughout the hepatic plate. Increased gap junction coupling restored normal Ca(2+) wave propagation when hepatocytes with low Ca(2+) signaling ability were localized in the midlobular or the pericentral region.Multiple spatial patterns in intracellular signaling parameters can lead to Ca(2+) wave propagation that is consistent with the experimentally observed spatial patterns of Ca(2+) dynamics. Based on simulations and analysis, we predict that increased gap junction-mediated intercellular coupling can induce robust Ca(2+) signals in otherwise poorly responsive hepatocytes, at least partly restoring the sinusoidally oriented Ca (2+) waves.Our bottom-up model of agonist-evoked spatial Ca(2+) patterns can be integrated with detailed descriptions of liver histology to study Ca(2+) regulation at the tissue level.

83. r90: total IP3R_g_10 [cytosol10] => (nothing)
   modifier: cytosolic Ca2+_CaI_10 [cytosol10]
   rate = cytosol10 * Constant_flux__reversible(F)
84. r91: total receptor levels _r_10 [cytosol10] => (nothing)
   rate = cytosol10 * function_4_r91(H, k_HR, k_d, k_r10, r_10)
85. r92: (nothing) => total IP3R_g_10 [cytosol10]
   modifier: cytosolic Ca2+_CaI_10 [cytosol10] (raises the rate)
   rate = cytosol10 * function_4_r92(CaI_10, E, g_10)
86. r93: cytosolic IP3_IP3_10 [cytosol10] => (nothing)
   rate = cytosol10 * function_4_r93(D, IP3_10)
87. r94: total intracellular store Ca2+ content_CaT_10 [store10] <=> cytosolic Ca2+_CaI_10 [cytosol10]
   modifiers: total IP3R_g_10 [cytosol10] (lowers the rate), cytosolic IP3_IP3_10 [cytosol10] (raises the rate)
   rate = function_4_r94(A, CaI_10, CaT_10, IP3_10, L, g_10, k1, store10)
88. r95: cytosolic Ca2+_CaI_10 [cytosol10] <=> total intracellular store Ca2+ content_CaT_10 [store10]
   rate = function_4_r95(B, CaI_10, cytosol10, k2)
89. r96: cytosolic IP3_IP3_10 [cytosol10] <=> cytosolic IP3_IP3_9 [cytosol9]
   rate = function_4_r96(G, IP3_10, IP3_9, cytosol10)
90. r98: (nothing) => cytosolic IP3_IP3_11 [cytosol11]
   modifiers: cytosolic Ca2+_CaI_11 [cytosol11] (raises the rate), total receptor levels _r_11 [cytosol11] (raises the rate)
   rate = cytosol11 * function_4_r98(CaI_11, H, k3, k_ip311, kcat, r_11)
   with k_ip311 = 0.714286
91. r99: (nothing) => total IP3R_g_11 [cytosol11]
   modifier: cytosolic Ca2+_CaI_11 [cytosol11] (raises the rate)
   rate = cytosol11 * function_4_r99(CaI_11, E, g_11)
92. r100: total IP3R_g_11 [cytosol11] => (nothing)
   modifier: cytosolic Ca2+_CaI_11 [cytosol11]
   rate = cytosol11 * Constant_flux__reversible(F)
93. r101: total receptor levels _r_11 [cytosol11] => (nothing)
   rate = cytosol11 * function_4_r101(H, k_HR, k_d, k_r11, r_11)
94. r102: (nothing) => total receptor levels _r_11 [cytosol11]
   rate = cytosol11 * Constant_flux__reversible(k_r11)
95. r103: cytosolic IP3_IP3_11 [cytosol11] => (nothing)
   rate = cytosol11 * function_4_r103(D, IP3_11)
96. r104: (nothing) => cytosolic IP3_IP3_12 [cytosol12]
   modifiers: cytosolic Ca2+_CaI_12 [cytosol12] (raises the rate), total receptor levels _r_12 [cytosol12] (raises the rate)
   rate = cytosol12 * function_4_r104(CaI_12, H, k3, k_ip312, kcat, r_12)
   with k_ip312 = 0.871429
97. r105: (nothing) => total IP3R_g_12 [cytosol12]
   modifier: cytosolic Ca2+_CaI_12 [cytosol12] (raises the rate)
   rate = cytosol12 * function_4_r105(CaI_12, E, g_12)
98. r106: total IP3R_g_12 [cytosol12] => (nothing)
   modifier: cytosolic Ca2+_CaI_12 [cytosol12]
   rate = cytosol12 * Constant_flux__reversible(F)
99. r107: total receptor levels _r_12 [cytosol12] => (nothing)
   rate = cytosol12 * function_4_r107(H, k_HR, k_d, k_r12, r_12)
100. r108: (nothing) => total receptor levels _r_12 [cytosol12]
   rate = cytosol12 * Constant_flux__reversible(k_r12)
101. r109: cytosolic IP3_IP3_12 [cytosol12] => (nothing)
   rate = cytosol12 * function_4_r109(D, IP3_12)
102. r110: (nothing) => cytosolic IP3_IP3_13 [cytosol13]
   modifiers: cytosolic Ca2+_CaI_13 [cytosol13] (raises the rate), total receptor levels _r_13 [cytosol13] (raises the rate)
   rate = cytosol13 * function_4_r110(CaI_13, H, k3, k_ip313, kcat, r_13)
   with k_ip313 = 0.9
103. r111: (nothing) => total IP3R_g_13 [cytosol13]
   modifier: cytosolic Ca2+_CaI_13 [cytosol13] (raises the rate)
   rate = cytosol13 * function_4_r111(CaI_13, E, g_13)
104. r112: total IP3R_g_13 [cytosol13] => (nothing)
   modifier: cytosolic Ca2+_CaI_13 [cytosol13]
   rate = cytosol13 * Constant_flux__reversible(F)
105. r113: total receptor levels _r_13 [cytosol13] => (nothing)
   rate = cytosol13 * function_4_r113(H, k_HR, k_d, k_r13, r_13)
106. r114: (nothing) => total receptor levels _r_13 [cytosol13]
   rate = cytosol13 * Constant_flux__reversible(k_r13)
107. r115: cytosolic IP3_IP3_13 [cytosol13] => (nothing)
   rate = cytosol13 * function_4_r115(D, IP3_13)
108. r116: (nothing) => cytosolic IP3_IP3_14 [cytosol14]
   modifiers: cytosolic Ca2+_CaI_14 [cytosol14] (raises the rate), total receptor levels _r_14 [cytosol14] (raises the rate)
   rate = cytosol14 * function_4_r116(CaI_14, H, k3, k_ip314, kcat, r_14)
   with k_ip314 = 0.7
109. r117: (nothing) => total IP3R_g_14 [cytosol14]
   modifier: cytosolic Ca2+_CaI_14 [cytosol14] (raises the rate)
   rate = cytosol14 * function_4_r117(CaI_14, E, g_14)
110. r118: total IP3R_g_14 [cytosol14] => (nothing)
   modifier: cytosolic Ca2+_CaI_14 [cytosol14]
   rate = cytosol14 * Constant_flux__reversible(F)
111. r119: total receptor levels _r_14 [cytosol14] => (nothing)
   rate = cytosol14 * function_4_r119(H, k_HR, k_d, k_r14, r_14)
112. r120: (nothing) => total receptor levels _r_14 [cytosol14]
   rate = cytosol14 * Constant_flux__reversible(k_r14)
113. r121: cytosolic IP3_IP3_14 [cytosol14] => (nothing)
   rate = cytosol14 * function_4_r121(D, IP3_14)
114. r122: (nothing) => cytosolic IP3_IP3_15 [cytosol15]
   modifiers: cytosolic Ca2+_CaI_15 [cytosol15] (raises the rate), total receptor levels _r_15 [cytosol15] (raises the rate)
   rate = cytosol15 * function_4_r122(CaI_15, H, k3, k_ip315, kcat, r_15)
   with k_ip315 = 0.8
115. r123: (nothing) => total IP3R_g_15 [cytosol15]
   modifier: cytosolic Ca2+_CaI_15 [cytosol15] (raises the rate)
   rate = cytosol15 * function_4_r123(CaI_15, E, g_15)
116. r124: total IP3R_g_15 [cytosol15] => (nothing)
   modifier: cytosolic Ca2+_CaI_15 [cytosol15]
   rate = cytosol15 * Constant_flux__reversible(F)
117. r125: total receptor levels _r_15 [cytosol15] => (nothing)
   rate = cytosol15 * function_4_r125(H, k_HR, k_d, k_r15, r_15)
   with k_r15 = 1.28571
118. r126: (nothing) => total receptor levels _r_15 [cytosol15]
   rate = cytosol15 * Constant_flux__reversible(v)
   with v = 1.28571
119. r127: cytosolic IP3_IP3_15 [cytosol15] => (nothing)
   rate = cytosol15 * function_4_r127(D, IP3_15)
120. r128: total intracellular store Ca2+ content_CaT_11 [store11] <=> cytosolic Ca2+_CaI_11 [cytosol11]
   modifiers: total IP3R_g_11 [cytosol11] (lowers the rate), cytosolic IP3_IP3_11 [cytosol11] (raises the rate)
   rate = function_4_r128(A, CaI_11, CaT_11, IP3_11, L, g_11, k1, store11)
121. r129: cytosolic Ca2+_CaI_11 [cytosol11] <=> total intracellular store Ca2+ content_CaT_11 [store11]
   rate = function_4_r129(B, CaI_11, cytosol11, k2)
122. r130: total intracellular store Ca2+ content_CaT_12 [store12] <=> cytosolic Ca2+_CaI_12 [cytosol12]
   modifiers: total IP3R_g_12 [cytosol12] (lowers the rate), cytosolic IP3_IP3_12 [cytosol12] (raises the rate)
   rate = function_4_r130(A, CaI_12, CaT_12, IP3_12, L, g_12, k1, store12)
123. r131: cytosolic Ca2+_CaI_12 [cytosol12] <=> total intracellular store Ca2+ content_CaT_12 [store12]
   rate = function_4_r131(B, CaI_12, cytosol12, k2)
124. r132: total intracellular store Ca2+ content_CaT_13 [store13] <=> cytosolic Ca2+_CaI_13 [cytosol13]
   modifiers: total IP3R_g_13 [cytosol13] (lowers the rate), cytosolic IP3_IP3_13 [cytosol13] (raises the rate)
   rate = function_4_r132(A, CaI_13, CaT_13, IP3_13, L, g_13, k1, store13)
125. r133: cytosolic Ca2+_CaI_13 [cytosol13] <=> total intracellular store Ca2+ content_CaT_13 [store13]
   rate = function_4_r133(B, CaI_13, cytosol13, k2)
126. r134: total intracellular store Ca2+ content_CaT_14 [store14] <=> cytosolic Ca2+_CaI_14 [cytosol14]
   modifiers: total IP3R_g_14 [cytosol14] (lowers the rate), cytosolic IP3_IP3_14 [cytosol14] (raises the rate)
   rate = function_4_r134(A, CaI_14, CaT_14, IP3_14, L, g_14, k1, store14)
127. r135: cytosolic Ca2+_CaI_14 [cytosol14] <=> total intracellular store Ca2+ content_CaT_14 [store14]
   rate = function_4_r135(B, CaI_14, cytosol14, k2)
128. r136: total intracellular store Ca2+ content_CaT_15 [store15] <=> cytosolic Ca2+_CaI_15 [cytosol15]
   modifiers: total IP3R_g_15 [cytosol15] (lowers the rate), cytosolic IP3_IP3_15 [cytosol15] (raises the rate)
   rate = function_4_r136(A, CaI_15, CaT_15, IP3_15, L, g_15, k1, store15)
129. r137: cytosolic Ca2+_CaI_15 [cytosol15] <=> total intracellular store Ca2+ content_CaT_15 [store15]
   rate = function_4_r137(B, CaI_15, cytosol15, k2)
130. r139: cytosolic IP3_IP3_11 [cytosol11] <=> cytosolic IP3_IP3_10 [cytosol10]
   rate = function_4_r139(G, IP3_10, IP3_11, cytosol11)
131. r141: cytosolic IP3_IP3_13 [cytosol13] <=> cytosolic IP3_IP3_12 [cytosol12]
   rate = function_4_r141(G, IP3_12, IP3_13, cytosol13)
132. r143: cytosolic IP3_IP3_12 [cytosol12] <=> cytosolic IP3_IP3_11 [cytosol11]
   rate = function_4_r143(G, IP3_11, IP3_12, cytosol12)
133. r145: cytosolic IP3_IP3_14 [cytosol14] <=> cytosolic IP3_IP3_13 [cytosol13]
   rate = function_4_r145(G, IP3_13, IP3_14, cytosol14)
134. r147: cytosolic IP3_IP3_15 [cytosol15] <=> cytosolic IP3_IP3_14 [cytosol14]
   rate = function_4_r147(G, IP3_14, IP3_15, cytosol15)

Functions
- Constant_flux__reversible(v) = v
- function_4_r127(D, IP3_15) = 0.5 * D * IP3_15
- function_4_r139(G, IP3_10, IP3_11, cytosol11) = G * (IP3_11 + -IP3_10) * cytosol11
- function_4_r134(A, CaI_14, CaT_14, IP3_14, L, g_14, k1, store14) = (1 + -g_14) * (A * (0.5 * IP3_14)^4 * 1 / (k1 + 0.5 * IP3_14)^4 + L) * (CaT_14 + -CaI_14) * store14
- function_4_r141(G, IP3_12, IP3_13, cytosol13) = G * (IP3_13 + -IP3_12) * cytosol13
- function_4_r143(G, IP3_11, IP3_12, cytosol12) = G * (IP3_12 + -IP3_11) * cytosol12
- function_4_r1(H, k_HR, k_d, k_r1, r_1) = k_d * r_1 + k_HR * H * r_1 + k_r1 * r_1
- function_4_r4(D, IP3_1) = 0.5 * D * IP3_1
- function_4_r3(A, CaI_1, CaT_1, IP3_1, L, g_1, k1, store1) = (1 + -g_1) * (A * (0.5 * IP3_1)^4 * 1 / (k1 + 0.5 * IP3_1)^4 + L) * (CaT_1 + -CaI_1) * store1
- function_4_r14(D, IP3_2) = 0.5 * D * IP3_2
- function_4_r12(H, k_HR, k_d, k_r2, r_2) = k_d * r_2 + k_HR * H * r_2 + k_r2 * r_2
- function_4_r13(CaI_2, E, g_2) = E * CaI_2^4 * (1 + -g_2)
- function_4_r9(A, CaI_2, CaT_2, IP3_2, L, g_2, k1, store2) = (1 + -g_2) * (A * (0.5 * IP3_2)^4 * 1 / (k1 + 0.5 * IP3_2)^4 + L) * (CaT_2 + -CaI_2) * store2
- function_4_r0(CaI_1, H, k3, k_ip31, kcat, r_1) = k_ip31 * H * r_1 * (1 + -k3 * 1 / (CaI_1 + k3)) * 1 / (kcat + r_1)
- function_4_r5(B, CaI_1, cytosol1, k2) = B * CaI_1^2 * 1 / (k2^2 + CaI_1^2) * cytosol1
- function_4_r6(CaI_1, E, g_1) = E * CaI_1^4 * (1 + -g_1)
- function_4_r8(CaI_2, H, k3, k_ip32, kcat, r_2) = k_ip32 * H * r_2 * (1 + -k3 * 1 / (CaI_2 + k3)) * 1 / (kcat + r_2)
- function_4_r25(CaI_3, E, g_3) = E * CaI_3^4 * (1 + -g_3)
- function_4_r19(A, CaI_3, CaT_3, IP3_3, L, g_3, k1, store3) = (1 + -g_3) * (A * (0.5 * IP3_3)^4 * 1 / (k1 + 0.5 * IP3_3)^4 + L) * (CaT_3 + -CaI_3) * store3
- function_4_r15(B, CaI_2, cytosol2, k2) = B * CaI_2^2 * 1 / (k2^2 + CaI_2^2) * cytosol2
- function_4_r16(G, IP3_1, IP3_2, cytosol1) = G * (IP3_1 + -IP3_2) * cytosol1
- function_4_r18(CaI_3, H, k3, k_ip33, kcat, r_3) = k_ip33 * H * r_3 * (1 + -k3 * 1 / (CaI_3 + k3)) * 1 / (kcat + r_3)
- function_4_r21(H, k_HR, k_d, k_r3, r_3) = k_d * r_3 + k_HR * H * r_3 + k_r3 * r_3
- function_4_r23(D, IP3_3) = 0.5 * D * IP3_3
- function_4_r30(D, IP3_4) = 0.5 * D * IP3_4
- function_4_r33(CaI_4, E, g_4) = E * CaI_4^4 * (1 + -g_4)
- function_4_r34(A, CaI_4, CaT_4, IP3_4, L, g_4, k1, store4) = (1 + -g_4) * (A * (0.5 * IP3_4)^4 * 1 / (k1 + 0.5 * IP3_4)^4 + L) * (CaT_4 + -CaI_4) * store4
- function_4_r24(B, CaI_3, cytosol3, k2) = B * CaI_3^2 * 1 / (k2^2 + CaI_3^2) * cytosol3
- function_4_r27(G, IP3_2, IP3_3, cytosol3) = G * (IP3_3 + -IP3_2) * cytosol3
- function_4_r28(H, k_HR, k_d, k_r4, r_4) = k_d * r_4 + k_HR * H * r_4 + k_r4 * r_4
- function_4_r29(CaI_4, H, k3, k_ip34, kcat, r_4) = k_ip34 * H * r_4 * (1 + -k3 * 1 / (CaI_4 + k3)) * 1 / (kcat + r_4)
- function_4_r43(D, IP3_5) = 0.5 * D * IP3_5
- function_4_r40(A, CaI_5, CaT_5, IP3_5, L, g_5, k1, store5) = (1 + -g_5) * (A * (0.5 * IP3_5)^4 * 1 / (k1 + 0.5 * IP3_5)^4 + L) * (CaT_5 + -CaI_5) * store5
- function_4_r35(B, CaI_4, cytosol4, k2) = B * CaI_4^2 * 1 / (k2^2 + CaI_4^2) * cytosol4
- function_4_r37(G, IP3_3, IP3_4, cytosol4) = G * (IP3_4 + -IP3_3) * cytosol4
- function_4_r38(H, k_HR, k_d, k_r5, r_5) = k_d * r_5 + k_HR * H * r_5 + k_r5 * r_5
- function_4_r39(CaI_5, E, g_5) = E * CaI_5^4 * (1 + -g_5)
- function_4_r42(CaI_5, H, k3, k_ip35, kcat, r_5) = k_ip35 * H * r_5 * (1 + -k3 * 1 / (CaI_5 + k3)) * 1 / (kcat + r_5)
- function_4_r55(CaI_6, H, k3, k_ip36, kcat, r_6) = k_ip36 * H * r_6 * (1 + -k3 * 1 / (CaI_6 + k3)) * 1 / (kcat + r_6)
- function_4_r54(D, IP3_6) = 0.5 * D * IP3_6
- function_4_r64(B, CaI_7, cytosol7, k2) = B * CaI_7^2 * 1 / (k2^2 + CaI_7^2) * cytosol7
- function_4_r57(G, IP3_5, IP3_6, cytosol6) = G * (IP3_6 + -IP3_5) * cytosol6
- function_4_r58(CaI_7, E, g_7) = E * CaI_7^4 * (1 + -g_7)
- function_4_r60(CaI_7, H, k3, k_ip37, kcat, r_7) = k_ip37 * H * r_7 * (1 + -k3 * 1 / (CaI_7 + k3)) * 1 / (kcat + r_7)
- function_4_r45(B, CaI_5, cytosol5, k2) = B * CaI_5^2 * 1 / (k2^2 + CaI_5^2) * cytosol5
- function_4_r47(G, IP3_4, IP3_5, cytosol5) = G * (IP3_5 + -IP3_4) * cytosol5
- function_4_r51(CaI_6, E, g_6) = E * CaI_6^4 * (1 + -g_6)
- function_4_r53(H, k_HR, k_d, k_r6, r_6) = k_d * r_6 + k_HR * H * r_6 + k_r6 * r_6
- function_4_r62(D, IP3_7) = 0.5 * D * IP3_7
- function_4_r63(H, k_HR, k_d, k_r7, r_7) = k_d * r_7 + k_HR * H * r_7 + k_r7 * r_7
- function_4_r68(D, IP3_8) = 0.5 * D * IP3_8
- function_4_r71(H, k_HR, k_d, k_r8, r_8) = k_d * r_8 + k_HR * H * r_8 + k_r8 * r_8
- function_4_r70(CaI_8, E, g_8) = E * CaI_8^4 * (1 + -g_8)
- function_4_r67(G, IP3_6, IP3_7, cytosol7) = G * (IP3_7 + -IP3_6) * cytosol7
- function_4_r48(B, CaI_6, cytosol6, k2) = B * CaI_6^2 * 1 / (k2^2 + CaI_6^2) * cytosol6
- function_4_r50(A, CaI_6, CaT_6, IP3_6, L, g_6, k1, store6) = (1 + -g_6) * (A * (0.5 * IP3_6)^4 * 1 / (k1 + 0.5 * IP3_6)^4 + L) * (CaT_6 + -CaI_6) * store6
- function_4_r73(CaI_8, H, k3, k_ip38, kcat, r_8) = k_ip38 * H * r_8 * (1 + -k3 * 1 / (CaI_8 + k3)) * 1 / (kcat + r_8)
- function_4_r61(A, CaI_7, CaT_7, IP3_7, L, g_7, k1, store7) = (1 + -g_7) * (A * (0.5 * IP3_7)^4 * 1 / (k1 + 0.5 * IP3_7)^4 + L) * (CaT_7 + -CaI_7) * store7
- function_4_r78(CaI_9, E, g_9) = E * CaI_9^4 * (1 + -g_9)
- function_4_r81(CaI_9, H, k3, k_ip39, kcat, r_9) = k_ip39 * H * r_9 * (1 + -k3 * 1 / (CaI_9 + k3)) * 1 / (kcat + r_9)
- function_4_r72(A, CaI_8, CaT_8, IP3_8, L, g_8, k1, store8) = (1 + -g_8) * (A * (0.5 * IP3_8)^4 * 1 / (k1 + 0.5 * IP3_8)^4 + L) * (CaT_8 + -CaI_8) * store8
- function_4_r75(B, CaI_8, cytosol8, k2) = B * CaI_8^2 * 1 / (k2^2 + CaI_8^2) * cytosol8
- function_4_r77(G, IP3_7, IP3_8, cytosol8) = G * (IP3_8 + -IP3_7) * cytosol8
- function_4_r87(G, IP3_8, IP3_9, cytosol9) = G * (IP3_9 + -IP3_8) * cytosol9
- function_4_r91(H, k_HR, k_d, k_r10, r_10) = k_d * r_10 + k_HR * H * r_10 + k_r10 * r_10
- function_4_r89(CaI_10, H, k3, k_ip310, kcat, r_10) = k_ip310 * H * r_10 * (1 + -k3 * 1 / (CaI_10 + k3)) * 1 / (kcat + r_10)
- function_4_r94(A, CaI_10, CaT_10, IP3_10, L, g_10, k1, store10) = (1 + -g_10) * (A * (0.5 * IP3_10)^4 * 1 / (k1 + 0.5 * IP3_10)^4 + L) * (CaT_10 + -CaI_10) * store10
- function_4_r95(B, CaI_10, cytosol10, k2) = B * CaI_10^2 * 1 / (k2^2 + CaI_10^2) * cytosol10
- function_4_r82(H, k_HR, k_d, k_r9, r_9) = k_d * r_9 + k_HR * H * r_9 + k_r9 * r_9
- function_4_r83(D, IP3_9) = 0.5 * D * IP3_9
- function_4_r84(A, CaI_9, CaT_9, IP3_9, L, g_9, k1, store9) = (1 + -g_9) * (A * (0.5 * IP3_9)^4 * 1 / (k1 + 0.5 * IP3_9)^4 + L) * (CaT_9 + -CaI_9) * store9
- function_4_r85(B, CaI_9, cytosol9, k2) = B * CaI_9^2 * 1 / (k2^2 + CaI_9^2) * cytosol9
- function_4_r96(G, IP3_10, IP3_9, cytosol10) = G * (IP3_10 + -IP3_9) * cytosol10
- function_4_r98(CaI_11, H, k3, k_ip311, kcat, r_11) = k_ip311 * H * r_11 * (1 + -k3 * 1 / (CaI_11 + k3)) * 1 / (kcat + r_11)
- function_4_r110(CaI_13, H, k3, k_ip313, kcat, r_13) = k_ip313 * H * r_13 * (1 + -k3 * 1 / (CaI_13 + k3)) * 1 / (kcat + r_13)
- function_4_r109(D, IP3_12) = 0.5 * D * IP3_12
- function_4_r107(H, k_HR, k_d, k_r12, r_12) = k_d * r_12 + k_HR * H * r_12 + k_r12 * r_12
- function_4_r105(CaI_12, E, g_12) = E * CaI_12^4 * (1 + -g_12)
- function_4_r92(CaI_10, E, g_10) = E * CaI_10^4 * (1 + -g_10)
- function_4_r93(D, IP3_10) = 0.5 * D * IP3_10
- function_4_r121(D, IP3_14) = 0.5 * D * IP3_14
- function_4_r119(H, k_HR, k_d, k_r14, r_14) = k_d * r_14 + k_HR * H * r_14 + k_r14 * r_14
- function_4_r117(CaI_14, E, g_14) = E * CaI_14^4 * (1 + -g_14)
- function_4_r99(CaI_11, E, g_11) = E * CaI_11^4 * (1 + -g_11)
- function_4_r101(H, k_HR, k_d, k_r11, r_11) = k_d * r_11 + k_HR * H * r_11 + k_r11 * r_11
- function_4_r103(D, IP3_11) = 0.5 * D * IP3_11
- function_4_r104(CaI_12, H, k3, k_ip312, kcat, r_12) = k_ip312 * H * r_12 * (1 + -k3 * 1 / (CaI_12 + k3)) * 1 / (kcat + r_12)
- function_4_r122(CaI_15, H, k3, k_ip315, kcat, r_15) = k_ip315 * H * r_15 * (1 + -k3 * 1 / (CaI_15 + k3)) * 1 / (kcat + r_15)
- function_4_r128(A, CaI_11, CaT_11, IP3_11, L, g_11, k1, store11) = (1 + -g_11) * (A * (0.5 * IP3_11)^4 * 1 / (k1 + 0.5 * IP3_11)^4 + L) * (CaT_11 + -CaI_11) * store11
- function_4_r129(B, CaI_11, cytosol11, k2) = B * CaI_11^2 * 1 / (k2^2 + CaI_11^2) * cytosol11
- function_4_r130(A, CaI_12, CaT_12, IP3_12, L, g_12, k1, store12) = (1 + -g_12) * (A * (0.5 * IP3_12)^4 * 1 / (k1 + 0.5 * IP3_12)^4 + L) * (CaT_12 + -CaI_12) * store12
- function_4_r111(CaI_13, E, g_13) = E * CaI_13^4 * (1 + -g_13)
- function_4_r113(H, k_HR, k_d, k_r13, r_13) = k_d * r_13 + k_HR * H * r_13 + k_r13 * r_13
- function_4_r115(D, IP3_13) = 0.5 * D * IP3_13
- function_4_r116(CaI_14, H, k3, k_ip314, kcat, r_14) = k_ip314 * H * r_14 * (1 + -k3 * 1 / (CaI_14 + k3)) * 1 / (kcat + r_14)
- function_4_r123(CaI_15, E, g_15) = E * CaI_15^4 * (1 + -g_15)
- function_4_r125(H, k_HR, k_d, k_r15, r_15) = k_d * r_15 + k_HR * H * r_15 + k_r15 * r_15
- function_4_r137(B, CaI_15, cytosol15, k2) = B * CaI_15^2 * 1 / (k2^2 + CaI_15^2) * cytosol15
- function_4_r131(B, CaI_12, cytosol12, k2) = B * CaI_12^2 * 1 / (k2^2 + CaI_12^2) * cytosol12
- function_4_r132(A, CaI_13, CaT_13, IP3_13, L, g_13, k1, store13) = (1 + -g_13) * (A * (0.5 * IP3_13)^4 * 1 / (k1 + 0.5 * IP3_13)^4 + L) * (CaT_13 + -CaI_13) * store13
- function_4_r133(B, CaI_13, cytosol13, k2) = B * CaI_13^2 * 1 / (k2^2 + CaI_13^2) * cytosol13
- function_4_r135(B, CaI_14, cytosol14, k2) = B * CaI_14^2 * 1 / (k2^2 + CaI_14^2) * cytosol14
- function_4_r136(A, CaI_15, CaT_15, IP3_15, L, g_15, k1, store15) = (1 + -g_15) * (A * (0.5 * IP3_15)^4 * 1 / (k1 + 0.5 * IP3_15)^4 + L) * (CaT_15 + -CaI_15) * store15
- function_4_r145(G, IP3_13, IP3_14, cytosol14) = G * (IP3_14 + -IP3_13) * cytosol14
- function_4_r147(G, IP3_14, IP3_15, cytosol15) = G * (IP3_15 + -IP3_14) * cytosol15

Parameters
H = 0.00018; k_d = 0.34; k_HR = 1; kcat = 0.45; k3 = 1; D = 1.6; E = 1; F = 0.01; A = 0.2; k1 = 0.5; L = 0.00015; B = 0.082
k2 = 0.15; k_r1 = 1; G = 0.9; k_r2 = 1.5; k_r = 2; k_r3 = 1.92857; k_r4 = 1.35714; k_r5 = 1.85714; k_r6 = 1.78571; k_r7 = 1.57143; k_r8 = 1.71429; k_r9 = 1.14286
k_r10 = 1.64286; k_r11 = 1.42857; k_r12 = 2; k_r13 = 1.21429; k_r14 = 1.07143

Events
- event_1: when time >= 200, set H = 1.8